Target: Kir3.4
Class: voltage-gated ion channel
Family: Inwardly rectifying potassium channels (KIR)
Genes: human KCNJ5; mouse Kcnj5; rat Kcnj5

Ligands:
1. Endogenous: Na+ (activator, agonist; pEC50 1.4; human; PMID 8923264)
2. Endogenous: PIP2 (activator, non-selective; human; PMID 8688080, 9804555)
3. Approved drug: fingolimod (activator, agonist; mouse; PMID 15707407)
4. Approved drug: amitriptyline (channel blocker, antagonist; pIC50 3.6; mouse; PMID 15150531)
5. Approved drug: clomipramine (channel blocker, antagonist; pIC50 3.6; mouse; PMID 15150531)
6. Approved drug: desipramine (channel blocker, antagonist; pIC50 4.3; mouse; PMID 15150531)
7. Approved drug: imipramine (channel blocker, antagonist; pEC50 4.5; mouse; PMID 15150531)
8. Approved drug: maprotiline (channel blocker, antagonist; pIC50 3.5; mouse; PMID 15150531)
9. Approved drug: nortriptyline (channel blocker, antagonist; pIC50 3.4; mouse; PMID 15150531)
10. arachidonic acid (activator, agonist; rat; PMID 2492640)
11. ethanol (activator; mouse; PMID 10570485, 10570486)
12. AZD2927 (channel blocker; pIC50 5.9; human)
13. Ba2+ (channel blocker, antagonist; pEC50 3.3; rat; PMID 7877685)
14. Cs+ (channel blocker, antagonist; pEC50 4.0; rat; PMID 7877685)
15. NIP-142 (channel blocker, antagonist; human; PMID 15879679)
16. tertiapin-Q (channel blocker, antagonist; pKi 8.1; rat; PMID 9748337)
17. tertiapin-Q (channel blocker, antagonist; pIC50 7.9; Kir3.1/3.4; PMID 10572004)
18. phorbol 12-myristate 13-acetate (gating inhibitor; rat; PMID 14732702)